a 1-methyl-3-phenylurea (cpd39182) in ModelSEED biochemistry

formula C8H8N2OR2, charge 0; SMILES *c1ccc(NC(=O)NC)cc1*

Synonyms: a 1-methyl-3-phenylurea compound; an N-methyl-N'-phenylurea compound

MetaCyc 1-Methyl-3-Phenylureas; ChEBI 157694

Formed in:
- O2 + 2 H+ + a 1,1-dimethyl-3-phenylurea + 2 reduced [2Fe-2S]-[ferredoxin] <=> H2O + Formaldehyde + a 1-methyl-3-phenylurea + 2 oxidized [2Fe-2S]-[ferredoxin] (rxn55942)
- O2 + 2 H+ + 2 Reduced-ferredoxins + a 1,1-dimethyl-3-phenylurea <=> H2O + Formaldehyde + 2 Oxidized-ferredoxins + a 1-methyl-3-phenylurea (rxn60690)